(5,6-dimethoxyindan-2-yl)dipropylamine
Homo sapiens, Comparative Toxicogenomics Database, MeSH C086335

Interactions in context:
- (5,6-dimethoxyindan-2-yl)dipropylamine binds to and results in decreased activity of DRD2 protein (PMID 10728880)
- (5,6-dimethoxyindan-2-yl)dipropylamine binds to and results in decreased activity of DRD3 protein (PMID 10728880)
